Pathway figure: mTOR Signaling Pathway
Paper: Formal Modeling of mTOR Associated Biological Regulatory Network Reveals Novel Therapeutic Strategy for the Treatment of Cancer. Zurah Bibi, et al. Front Physiol. 2017;8:416. PMC5468443, F1
Automatic matches of the figure's words to Homo sapiens gene names (unchecked): IRS1, PTEN, PDPK1, TSC1

Caption: mTOR Signaling Pathway. Collectively growth factors and amino acids (via Rags mediated binding of mTORC1 to Rheb) activate mTORC1. Insulin binds to its IRS1 that activates PI3K and recruits PDPK1 from cell membrane via to PIP3 conversion. PI3K and mTORC2 phoshorylate Akt at Thr308 and Ser473, respectively. Through inhibition of TSC1-TSC2 and FOXO, Akt stimulates mTORC1 to promote mRNA translation and inhibits apoptosis by phosphorylating S6K1 and 4E-BP1. Negative feedback inhibition of IRS1 is initiated by S6K1 to downregulate glucose metabolism. PTEN regulates mutagenic stimulation of PI3K (via PIP3 to PIP2 reconversion) to keep cellular propagation within controlled levels while FOXO is responsible to control hyperactivation of mTORC1.
